Candidate Homo sapiens genes, from OCR of the figure and alias matching: MALL, THRIL, F2, ACE

Caption: Suggested changes in the metabolic network in soybean seedlings under LN-stress conditions based on a partial least square-discriminant analysis (PLS-DA). (A) Pathway of young leaves; (B) pathway of old leaves. GS1, common soybean; GS2, barren tolerant wild soybean; CK, control treatment; LN, low-nitrogen stress.
Paper: Comparative study of leaf nutrient reabsorption by two different ecotypes of wild soybean under low-nitrogen stress. Yuan Liu, et al. PeerJ. 2023;11:e15486. PMC10312162, F4
Pathway figure: Changes in the metabolic pathways of young and old leaves in the two soybean ecotypes
